octocrylene
Homo sapiens, Comparative Toxicogenomics Database, MeSH C088673

Octocrylene results in increased expression of mRNA:
- ACAT2, HMGCR, HMGCS1, PPARA, PPARD, PPARG (PMID 34864131)

Octocrylene binds to protein:
- PPARG (PMID 34864131)

Interactions in context:
- octocrylene inhibits the reaction [Pioglitazone promotes the reaction [[Dexamethasone co-treated with 1-Methyl-3-isobutylxanthine co-treated with INS protein] results in increased secretion of ADIPOQ protein]] (PMID 34864131)
- octocrylene promotes the reaction [[Dexamethasone co-treated with 1-Methyl-3-isobutylxanthine co-treated with INS protein] results in increased expression of ADIPOQ mRNA] (PMID 34864131)
- octocrylene promotes the reaction [[Dexamethasone co-treated with 1-Methyl-3-isobutylxanthine co-treated with INS protein] results in increased expression of and results in increased secretion of ADIPOQ protein] (PMID 34864131)
- octocrylene binds to and results in increased activity of ESR1 protein (PMID 16079615)
- octocrylene binds to and results in increased activity of ESR2 protein (PMID 16079615)
- octocrylene promotes the reaction [[Dexamethasone co-treated with 1-Methyl-3-isobutylxanthine co-treated with INS protein] results in increased expression of FABP4 mRNA] (PMID 34864131)
- octocrylene promotes the reaction [[Dexamethasone co-treated with 1-Methyl-3-isobutylxanthine co-treated with INS protein] results in increased expression of PPARG mRNA] (PMID 34864131)

Effects on cell and tissue processes:
- octocrylene promotes the reaction [[Dexamethasone co-treated with 1-Methyl-3-isobutylxanthine co-treated with INS protein] results in increased lipid droplet formation], in Bone Marrow, Mesenchymal Stem Cells, Cells, Cultured (PMID 34864131)
